MIR584 (Homo sapiens): relations recorded in Comparative Toxicogenomics Database

MIR584 is affected by Resveratrol [PMID 22016468]; doxorubicin [PMID 26842497]; progesterone [PMID 22950660]; sporidesmin A [PMID 28193462].